a cis,cis-delta9,21-3-oxo-C40:2-[acp] (cpd28437) in ModelSEED biochemistry

formula C54H98N3O10PR2S, charge 0; SMILES *[NH2+][C@@H](COP(=O)([O-])OCC(C)(C)[C@@H](O)C(=O)NCCC(=O)NCCSC(=O)CC(=O)CCCCC/C=C\CCCCCCCCCC/C=C\CCCCCCCCCCCCCCCCCC)C(*)=O

Synonyms: cis-cis-D9-21-3-oxo-C40-2-ACPs

MetaCyc cis-cis-D9-21-3-oxo-C40-2-ACPs

Formed in:
- Malonyl-acyl-carrierprotein- + a cis,cis-delta7,19-C38:2-[acp] <=> CO2 + Holo-ACP-Synthases + a cis,cis-delta9,21-3-oxo-C40:2-[acp] (rxn26578, EC 2.3.1.179)
- Malonyl-acyl-carrierprotein- + a cis,cis-delta7,19-C38:2-[acp] <=> CO2 + ACP + a cis,cis-delta9,21-3-oxo-C40:2-[acp] (rxn45402)
Consumed in:
- NADPH + H+ + a cis,cis-delta9,21-3-oxo-C40:2-[acp] <=> NADP + a cis,cis-delta9,21-3-hydroxyC40:2-[acp] (rxn26596, EC 1.1.1.100)